Organism: Hamiltonella defensa subsp. Acyrthosiphon pisum (strain 5AT)

Sub-pathway: protoheme from protoporphyrin-IX
Step 1 of 1: Ferrochelatase, gene hemH (HDEF_0207), UniProt C4K332, EC 4.98.1.1
  heme b + 2 H(+) = protoporphyrin IX + Fe(2+) [RHEA:22584]
  Location: Cytoplasm
  Function: Catalyzes the ferrous insertion into protoporphyrin IX.
  Evidence for the pathway: by sequence model

Pathway: protoheme biosynthesis (porphyrin-containing compound metabolism) in Hamiltonella defensa subsp. Acyrthosiphon pisum (strain 5AT).
